Pathway figure: The role of SIK during TGFB signaling
Paper: Transcriptional Induction of Salt-inducible Kinase 1 by Transforming Growth Factor β Leads to Negative Regulation of Type I Receptor Signaling in Cooperation with the Smurf2 Ubiquitin Ligase. Peter Lönn, et al. J Biol Chem. 2012 Apr 13;287(16):12867-12878. PMC3339966, FIGURE 7
Possible Homo sapiens genes, matched automatically to the figure's text: SMAD9, SMAD5, SMAD6, SMAD7, SMAD1, SMAD4, SMAD2, SMAD3, TGFA

Caption: The role of SIK during TGFβ signaling. Shown is a graphic presentation of the TGFβ receptor-Smad pathway leading to transcriptional induction of the SIK gene in the nucleus and formation of a protein complex involving SIK, Smad7, Smurf2, and TβRI/ALK5. The hetero-tetrameric TβRII/TβRI receptor complex is shown bound to extracellular TGFβ. A circled P indicates established phosphorylation events. The individual Smad2 and Smad3 proteins are shown as a single Smad2/3 molecule for simplicity. On the DNA double helix, the promoter and enhancer sequences are indicated with distinct coloration, the promoter is shown occupied by the RNA polymerase II (Pol II), and the TSS of the gene is illustrated as a green arrow pointing in the direction of transcription.
